Equation: D-xylose + NADP(+) = D-xylono-1,5-lactone + NADPH + H(+)
Left side:
- D-xylose [D-xylopyranose]: CHEBI:53455; formula C5H10O5, charge 0; SMILES OC1OC[C@@H](O)[C@H](O)[C@H]1O
- NADP(+) [NADP(3−)]: CHEBI:58349; formula C21H25N7O17P3, charge -3; SMILES NC(=O)c1ccc[n+]([C@@H]2O[C@H](COP(=O)([O-])OP(=O)([O-])OC[C@H]3O[C@@H](n4cnc5c(N)ncnc54)[C@H](OP(=O)([O-])[O-])[C@@H]3O)[C@@H](O)[C@H]2O)c1
Right side:
- D-xylono-1,5-lactone: CHEBI:15867; formula C5H8O5, charge 0; SMILES O=C1OC[C@@H](O)[C@H](O)[C@H]1O
- NADPH [NADPH(4−)]: CHEBI:57783; formula C21H26N7O17P3, charge -4; SMILES NC(=O)C1=CN([C@@H]2O[C@H](COP(=O)([O-])OP(=O)([O-])OC[C@H]3O[C@@H](n4cnc5c(N)ncnc54)[C@H](OP(=O)([O-])[O-])[C@@H]3O)[C@@H](O)[C@H]2O)C=CC1
- H(+) [hydron]: CHEBI:15378; formula H, charge 1; SMILES [H+]
Reaction SMILES (left to right): OC1OC[C@@H](O)[C@H](O)[C@H]1O.NC(=O)C1=CC=C[N+]([C@@H]2O[C@H](COP(=O)([O-])OP(=O)([O-])OC[C@H]3O[C@@H](N4C=NC5=C4N=CN=C5N)[C@H](OP(=O)([O-])[O-])[C@@H]3O)[C@@H](O)[C@H]2O)=C1>>O=C1OC[C@@H](O)[C@H](O)[C@H]1O.NC(=O)C1=CN([C@@H]2O[C@H](COP(=O)([O-])OP(=O)([O-])OC[C@H]3O[C@@H](N4C=NC5=C4N=CN=C5N)[C@H](OP(=O)([O-])[O-])[C@@H]3O)[C@@H](O)[C@H]2O)C=CC1.[H+]
Status: approved, chemically balanced.
Specific form of: an aldopyranose + NADP(+) = aldono-1,5-lactone + NADPH + H(+) (RHEA:36587)

Enzymes curated in Swiss-Prot (16 proteins, 16 organisms):
- Canis lupus familiaris (Dog) (Canis familiaris): DHDH (Q9TV68; experimental; PMID:11306093)
- Haloferax volcanii (strain ATCC 29605 / DSM 3757 / JCM 8879 / NBRC 14742 / NCIMB 2012 / VKM B-1768 / DS2) (Halobacterium volcanii): HVO_B0029 (D4GP30; experimental; PMID:19584053)
- Macaca fascicularis (Crab-eating macaque) (Cynomolgus monkey): DHDH (Q9TQS6; experimental; PMID:18453689)
- Macaca fuscata fuscata (Japanese macaque): DHDH (Q7JK39; experimental; PMID:11097839, PMID:11306093)
- Oryctolagus cuniculus (Rabbit): DHDH (Q9TV70; experimental; PMID:11306093)
- Paenarthrobacter nicotinovorans (Arthrobacter nicotinovorans): xdh (Q8GAK6; experimental; PMID:23063486)
- Sus scrofa (Pig): DHDH (Q9TV69; experimental; PMID:11306093)
- Trichoderma reesei (strain ATCC 56765 / BCRC 32924 / NRRL 11460 / VTT-D-86271 / Rut C-30) (Hypocrea jecorina): xyd1 (A0A024SMV2; experimental; PMID:18031347)
- Bos taurus (Bovine): DHDH (Q148L6; by similarity)
- Danio rerio (Zebrafish) (Brachydanio rerio): dhdh (Q642M9; by similarity)
- Homo sapiens (Human): DHDH (Q9UQ10; by similarity)
- Mus musculus (Mouse): Dhdh (Q9DBB8; by similarity)
- Pongo abelii (Sumatran orangutan) (Pongo pygmaeus abelii): DHDH (Q5R5J5; by similarity)
- Schizosaccharomyces pombe (strain 972 / ATCC 24843) (Fission yeast): dhd1 (Q9UT60; by similarity)
- Xenopus laevis (African clawed frog): dhdh (Q6DKE0; by similarity)
- Xenopus tropicalis (Western clawed frog) (Silurana tropicalis): dhdh (Q6DF30; by similarity)

Literature: PMID:23063486, PMID:19584053

Enzyme classification: EC 1.1.1.179, D-xylose 1-dehydrogenase (NADP(+), D-xylono-1,5-lactone-forming); EC 1.1.1.359, aldose 1-dehydrogenase [NAD(P)(+)]
Gene Ontology function: GO:0047837 D-xylose 1-dehydrogenase (NADP+) activity
Cross-references: MetaCyc D-XYLOSE-1-DEHYDROGENASE-NADP%2b-RXN; KEGG R01430
Rhea entry RHEA:22000.
